Guinea green B
KEGG compound C19428
Also called: C.I. Acid green 3

Properties
* Formula: C37H35N2O6S2. 2Na
* Exact mass: 713.1732
* Mol weight: 713.7931

Cross-references
* CAS: 4680-78-8
* PubChem: 124490100
* ChEBI: 82471
